Methyl chloride (cpd20702) in ModelSEED biochemistry

formula CH3Cl, charge 0, mass 50.0; SMILES CCl; InChIKey NEHMKBQYUWJMIP-UHFFFAOYSA-N

Synonyms: CH3Cl; MeCl; Methylchlorid; R-40; chloromethane; methylchloride; monochloromethane

KEGG C19446; MetaCyc CPD-845; ChEBI 36014

Formed in:
- S-Adenosyl-L-methionine + Cl- <=> S-Adenosyl-homocysteine + Methyl chloride (rxn21591, EC 2.1.1.165)
- Cl- + Methane => H+ + Methyl chloride (rxn24905)
- Dichloromethane + Donor-H2 <=> H+ + Cl- + Methyl chloride + Acceptor (rxn42652)
Consumed in:
- Cl- + Methyl chloride => H+ + Dichloromethane (rxn20736)
- Methyl chloride + Donor-H2 <=> H+ + Cl- + Methane + Acceptor (rxn47553)